Organism: Homo sapiens
Source: ICELLNET, functional category of intercellular communication
Parent category: ligand

Members (4):
1. APELA, APLN, AVP, OXT

Category: gpcr